L-methionine biosynthesis via de novo pathway in Thermodesulfovibrio yellowstonii (strain ATCC 51303 / DSM 11347 / YP87)

Class: Amino-acid biosynthesis

Sub-pathway: L-methionine from L-homocysteine (MetE route)
Step 1 of 1: 5-methyltetrahydropteroyltriglutamate--homocysteine methyltransferase, gene metE (THEYE_A0504), UniProt B5YJD3, EC 2.1.1.14
  5-methyltetrahydropteroyltri-L-glutamate + L-homocysteine = tetrahydropteroyltri-L-glutamate + L-methionine [RHEA:21196]
  Cofactors: Zn(2+)
  Function: Catalyzes the transfer of a methyl group from 5-methyltetrahydrofolate to homocysteine resulting in methionine formation.
  Evidence for the pathway: by sequence model
